MZT1 (Homo sapiens): relations recorded in Comparative Toxicogenomics Database

MZT1 is affected by 2,3,7,8-tetrachlorodibenzodioxine [PMID 20106945, 21632981, 33387578]; Enterolactone [PMID 19167446]; Lactic Acid [PMID 30851411]; Resveratrol [PMID 19167446]; aflatoxin B1 [PMID 20106945, 27153756]; all-trans-retinoic acid [PMID 33167477]; calcitriol [PMID 21592394]; coumestrol [PMID 19167446]; cyclosporin A [PMID 20106945]; dicrotophos [PMID 28302478]; ethanol [PMID 29432896]; geldanamycin [PMID 26705709]; lead(0) [PMID 28903495]; sunitinib [PMID 31533062]; temozolomide [PMID 31758290]; testosterone [PMID 21592394, 33359661]; theophylline [PMID 18951874]; valproic acid [PMID 26272509, 29154799].